Pathway figure: Assessment of liver microenvironment through whole-genome RNA Seq
Paper: Infectious Sporozoites of Plasmodium berghei Effectively Activate Liver CD8α+ Dendritic Cells. Rajesh Parmar, et al. Front Immunol. 2018;9:192. PMC5809440, F2
Automatic matches of the figure's words to Homo sapiens gene names (unchecked): CD80, CD86, EIF2AK2, IFI44, IFIH1, IFIT1, IFIT2, IFIT3, IFITM3, IRF7, IRF3, ISG15, MYD88, STAT4, TRAF3, OAS2, OAS3, TBK1, TAB1, 100187907, TRA

Caption: Assessment of liver microenvironment through whole-genome RNA Seq. (A) Heat map showing differential gene expression in mouse liver post 72 h following 50K radiation-attenuated sporozoites (RAS) or 10K infectious sporozoites (Inf. Spz) inoculation. (B) Enriched pathway in Kyoto Encyclopedia of Genes and Genomes (KEGG) database: significantly differentially expressed genes identified by KEGG as involved in toll-like receptor signaling and interferon signaling. Red, significantly increased expression (fold change > 1); grey, unchanged expression.
